# darovasertib
Type: synthetic organic

Targets:
- protein kinase C alpha [PRKCA] (inhibitor, inhibition; pIC50 8.7; human)
- protein kinase C theta [PRKCQ] (inhibitor, inhibition; pIC50 9.4; human)